Complex: Neuronal nicotinic acetylcholine receptor complex, alpha3-alpha6-beta2-beta3
Organism: Rattus norvegicus
Complex Portal accession: CPX-203
Also called: neuronal nicotinic acetylcholine-gated cation channel complex; neuronal nicotinic cholinergic receptor complex; neuronal acetylcholine receptor; alpha3-alpha6-beta2-beta3; neuronal nicotinic acetylcholine-gated receptor complex; neuronal nicotinic acetylcholine-gated receptor-channel complex; ionotropic acetylcholine receptor complex; neuronal nicotinic acetylcholine-gated ion channel complex
Assembly: Heteropentamer

A ligand-gated ion channel receptor complex that is sensitive to endogenous achetylcholine and exogenous nicotinic agents. Ligand binding causes a conformational change of the receptor resulting in the formation of a pore that is permeable to Na+ and/or Ca2+ (inward) and K+ (outward) thereby depolarising the neuron. Mediates fast, short-lived synaptic transmission of neurotransmitters. Upregulated by pro-inflammatory cytokines, like TNF-alpha.

Properties: Pentamer with probable stoichiometry of 2x alpha3-1x beta2-1x alpha5-1x beta3. The alpha subunit always supplies the ‘plus’-side of the ligand binding interface and determines ligand affinity whilst any subunit can supply the ‘minus’-binding side which determines ligand selectivity. At least two ligand binding sides are present. The beta3 subunit can only occupy the 5th position and does not contribute to the ligand binding interfaces. Each subunit has four transmembrane domains and the transmembrane domains 2 line the channel influencing channel conductance and ion selectivity. Signal sequences guide cotranslational assembly in the ER membrane. Palmitoylation of cysteine residues during assembly influence cell-specific expression on the plasma membrane. N-linked, NH2-terminal glycosylation is required for insertion into the plasma membrane. Phosphorylation of the cytoplasmic loop regulates assembly, expression and function. MW ~290 kD for pentamer.

Gene Ontology: acetylcholine binding (GO:0042166); acetylcholine-gated cation channel activity (GO:0022848); membrane depolarization (GO:0051899); nicotinic acetylcholine-gated receptor-channel complex (GO:0005892)

Components:
1. Chrna3 processed chain (Neuronal acetylcholine receptor subunit alpha-3, UniProt P04757-PRO_0000000348)
2. Chrnb2 processed chain (Neuronal acetylcholine receptor subunit beta-2, UniProt P12390-PRO_0000000381)
3. Chrnb3 processed chain (Neuronal acetylcholine receptor subunit beta-3, UniProt P12391-PRO_0000000386)
4. Chrna6 processed chain (Neuronal acetylcholine receptor subunit alpha-6, UniProt P43143-PRO_0000000363)

Ligands: acetylcholine (CHEBI:15355); nicotine (CHEBI:18723)
ChEMBL targets: CHEMBL3137275
Evidence: biological system reconstruction evidence based on homology evidence used in manual assertion (ECO:0005610)
References: PMID 10353988, PMID 25460185, PMID 19481063, PMID 10385679, PMID 19498417, PMID 11044728, PMID 19126755